Pfkfb1 (RGD:3307)
Organism: Rattus norvegicus
Type: Gene Ontology causal activity model

Activities:
1. fructose-2,6-bisphosphate 2-phosphatase activity, enabled by Pfkfb1 [PMID 1339450]

Gene products: Pfkfb1